Reaction: 2-hydroxy-5-methyl-cis,cis-muconic semialdehyde = O2 + 4-methylcatechol
Mass and charge balanced.

The same reaction in each source database:
- BiGG: H+ + 2-Hydroxy-5-methyl-cis,cis-muconic semialdehyde = O2 O2 + 4-Methylcatechol
- KEGG: 4-Methylcatechol + Oxygen <=> 2-Hydroxy-5-methyl-cis,cis-muconic semialdehyde
- ModelSEED: O2 + 4-Methylcatechol = H+ + 2-Hydroxy-5-methyl-cis,cis-muconic semialdehyde

Names: Catechol 2 3 dioxygenase; 4-methylcatechol:oxygen 2,3-oxidoreductase(decyclizing); 4-Methylcatechol:oxygen 2,3-oxidoreductase(decyclizing); R05295; catechol 2,3-dioxygenase
EC numbers: 1.13.11.2 (catechol 2,3-dioxygenase)
Source identifiers: BiGG 4MCAT23DOX, KEGG R05295, ModelSEED rxn03607
MetaNetX MNXR95032
